Causal activity model. Organism: Danio rerio.

1. activity of hcfc1a [mutant phenotype: PMID 41562862]
   is causally upstream of or within regulation of phosphatidylinositol 3-kinase/protein kinase B signal transduction [mutant phenotype: PMID 41562862]

Gene products: hcfc1a

Model: Regulation of phosphatidylinositol 3-kinase/protein kinase B signal transduction enabled by hcfc1a Drer